mmu-miR-3099-3p
Mus musculus, miRTarBase

Content: experimentally tested microRNA to target interactions; genes are those of the organism named

Weak evidence from HITS-CLIP, PMID 21258322 (12):
- Aida (axin interactor, dorsalization associated)
- Anapc16 (anaphase promoting complex subunit 16)
- Ca5b (carbonic anhydrase 5B)
- Ca9 (carbonic anhydrase 9)
- Ciapin1 (cytokine induced apoptosis inhibitor 1)
- Dynll1 (dynein light chain LC8-type 1)
- Helq (helicase, POLQ-like)
- Il17rd (interleukin 17 receptor D)
- Ldlrad2 (low density lipoprotein receptor class A domain containing 2)
- Mtcl2 (microtubule crosslinking factor 2)
- Pdk1 (pyruvate dehydrogenase kinase, isoenzyme 1)
- Zfp882 (zinc finger protein 882)

Weak evidence from HITS-CLIP, PMID 23597149 (1):
Madd

Weak evidence from HITS-CLIP, PMID 25083871 (2):
Psmd9 Hccs
